Curated chemical-gene interactions, Comparative Toxicogenomics Database
Organism: Rattus norvegicus

The compound results in decreased expression of protein:
- Eif4e, Pecam1, Tgfb1, Vegfa (PMID 18291259)
- Acta2, Icam1, Vcam1 (PMID 17174718)
- Ifng, Rela, Tnf (PMID 16078585)
- Nfkb1 (PMID 16333628)

The compound results in increased expression of mRNA:
- Bax, Casp3, Fas (PMID 18291259)
- Ccl3, Tnf (PMID 16549389)
- Snap25 (PMID 27693314)

The compound results in increased expression of protein:
- Abcb1b (PMID 19840843)
- Gata3 (PMID 19428696)
- Il4 (PMID 16078585)
- Nfkbia (PMID 17174718)
- Snap25 (PMID 27693314)

The compound results in decreased expression of mRNA:
- Icam1, Vcam1 (PMID 17174718)
- Tgfb1 (PMID 16549389)

The compound results in increased activity of protein:
- Abcb1b (PMID 19840843)

The compound results in increased degradation of mRNA:
- Tnf (PMID 16078585)

Interactions in context:
- [the compound co-treated with Dimethylnitrosamine] results in decreased expression of ACTA2 protein (PMID 16604421)
- the compound inhibits the reaction [Carbon Tetrachloride results in increased expression of ACTA2 protein] (PMID 16943688, 17030452)
- the compound inhibits the reaction [Dimethylnitrosamine results in increased expression of ACTA2 mRNA] (PMID 16604421)
- the compound inhibits the reaction [Dimethylnitrosamine results in increased expression of ACTA2 protein] (PMID 16604421)
- the compound inhibits the reaction [TGFB1 protein results in increased expression of ACTA2 protein] (PMID 16604421)
- HDAC6 protein inhibits the reaction [the compound inhibits the reaction [Paraquat results in increased expression of BAX protein]] (PMID 33015978)
- MIR141 promotes the reaction [the compound inhibits the reaction [Paraquat results in increased expression of BAX protein]] (PMID 33015978)
- the compound inhibits the reaction [Paraquat results in increased expression of BAX protein] (PMID 33015978)
- HDAC6 protein inhibits the reaction [the compound inhibits the reaction [Paraquat results in decreased expression of BCL2 protein]] (PMID 33015978)
- MIR141 promotes the reaction [the compound inhibits the reaction [Paraquat results in decreased expression of BCL2 protein]] (PMID 33015978)
- the compound inhibits the reaction [Paraquat results in decreased expression of BCL2 protein] (PMID 33015978)
- the compound inhibits the reaction [TNF protein results in increased expression of CHUK protein] (PMID 16604421)
- the compound inhibits the reaction [Paraquat results in increased expression of COL1A1 mRNA] (PMID 26221080)
- the compound inhibits the reaction [Paraquat results in increased expression of COL1A1 protein] (PMID 26221080)
- the compound inhibits the reaction [Dimethylnitrosamine results in increased expression of COL1A2 mRNA] (PMID 16604421)
- the compound inhibits the reaction [TNF protein results in increased expression of COL1A2 mRNA] (PMID 16604421)
- the compound inhibits the reaction [Carbon Tetrachloride results in increased expression of DES protein] (PMID 17030452)
- HDAC6 protein inhibits the reaction [the compound inhibits the reaction [Paraquat results in increased expression of FGF2 protein]] (PMID 33015978)
- MIR141 promotes the reaction [the compound inhibits the reaction [Paraquat results in increased expression of FGF2 protein]] (PMID 33015978)
- [Temozolomide co-treated with the compound] results in decreased expression of FGF2 protein (PMID 16327979)
- the compound inhibits the reaction [Paraquat results in increased expression of FGF2 protein] (PMID 33015978)
- the compound inhibits the reaction [Carbon Tetrachloride results in decreased activity of GPX1 protein] (PMID 17030452)
- HDAC6 protein inhibits the reaction [the compound inhibits the reaction [Paraquat results in increased expression of IL6 protein]] (PMID 33015978)
- HDAC6 protein inhibits the reaction [the compound inhibits the reaction [Paraquat results in increased expression of TNF protein]] (PMID 33015978)
- HDAC6 protein inhibits the reaction [the compound inhibits the reaction [Paraquat results in increased phosphorylation of NFKBIA protein]] (PMID 33015978)
- HDAC6 protein inhibits the reaction [the compound inhibits the reaction [Paraquat results in increased phosphorylation of RELA protein]] (PMID 33015978)
- the compound inhibits the reaction [Paraquat results in increased expression of HDAC6 mRNA] (PMID 33015978)
- the compound inhibits the reaction [Irinotecan results in increased expression of IFNG protein] (PMID 16815871)
- the compound promotes the reaction [Irinotecan results in increased expression of IFNG protein] (PMID 16815871)
- the compound inhibits the reaction [Irinotecan results in increased expression of IL1B protein] (PMID 16815871)
- the compound promotes the reaction [Irinotecan results in increased expression of IL1B protein] (PMID 16815871)
- the compound inhibits the reaction [Irinotecan results in decreased expression of IL2 protein] (PMID 16815871)
- the compound promotes the reaction [Irinotecan results in decreased expression of IL2 protein] (PMID 16815871)
- MIR141 promotes the reaction [the compound inhibits the reaction [Paraquat results in increased expression of IL6 protein]] (PMID 33015978)
- the compound inhibits the reaction [Irinotecan results in increased expression of IL6 protein] (PMID 16815871)
- the compound inhibits the reaction [Paraquat results in increased expression of IL6 mRNA] (PMID 26221080)
- the compound inhibits the reaction [Paraquat results in increased expression of IL6 protein] (PMID 26221080, 33015978)
- the compound inhibits the reaction [Paraquat results in decreased expression of MIR125B] (PMID 33015978)
- the compound inhibits the reaction [Paraquat results in decreased expression of MIR126] (PMID 33015978)
- MIR141 promotes the reaction [the compound inhibits the reaction [Paraquat results in increased expression of TNF protein]] (PMID 33015978)
- the compound inhibits the reaction [Paraquat results in decreased expression of MIR141] (PMID 33015978)
- the compound inhibits the reaction [Paraquat results in increased expression of MIR206] (PMID 33015978)
- the compound inhibits the reaction [Paraquat results in decreased expression of MIR21] (PMID 33015978)
- the compound inhibits the reaction [Paraquat results in increased expression of MIR221] (PMID 33015978)
- the compound inhibits the reaction [Paraquat results in increased expression of MIR222] (PMID 33015978)
- the compound inhibits the reaction [Paraquat results in decreased expression of MIR338] (PMID 33015978)
- the compound inhibits the reaction [Carbon Tetrachloride results in decreased expression of NFKBIA protein] (PMID 16943688)
- the compound inhibits the reaction [Paraquat results in increased phosphorylation of NFKBIA protein] (PMID 33015978)
- the compound inhibits the reaction [TNF protein results in increased phosphorylation of NFKBIA protein] (PMID 16604421)
- the compound inhibits the reaction [Dimethylnitrosamine results in increased expression of NOS2 mRNA] (PMID 16604421)
- the compound inhibits the reaction [Ifosfamide results in increased expression of PTGS2 protein] (PMID 17638016)
- [the compound co-treated with Dimethylnitrosamine] results in decreased transport of RELA protein (PMID 16604421)
- the compound inhibits the reaction [Carbon Tetrachloride results in increased expression of RELA mRNA] (PMID 17030452)
- the compound inhibits the reaction [Carbon Tetrachloride results in increased expression of RELA protein] (PMID 16943688, 17030452)
- the compound inhibits the reaction [Paraquat results in increased phosphorylation of RELA protein] (PMID 33015978)
- the compound inhibits the reaction [TNF protein results in increased expression of RELA mRNA] (PMID 16604421)
- the compound inhibits the reaction [Carbon Tetrachloride results in decreased activity of SOD1 protein] (PMID 17030452)
- the compound inhibits the reaction [Carbon Tetrachloride results in increased expression of TGFB1 mRNA] (PMID 17030452)
- the compound inhibits the reaction [Carbon Tetrachloride results in increased expression of TGFB1 protein] (PMID 17030452)
- the compound inhibits the reaction [Dimethylnitrosamine results in increased expression of TGFB1 mRNA] (PMID 16604421)
- the compound inhibits the reaction [Paraquat results in increased expression of TGFB1 mRNA] (PMID 26221080)
- the compound inhibits the reaction [Thioacetamide results in increased expression of TGFB1 mRNA] (PMID 15464241)
- the compound inhibits the reaction [Carbon Tetrachloride results in increased expression of TIMP1 mRNA] (PMID 17030452)
- the compound inhibits the reaction [Carbon Tetrachloride results in increased expression of TIMP1 protein] (PMID 17030452)
- the compound inhibits the reaction [Thioacetamide results in increased expression of TIMP1 mRNA] (PMID 15464241)
- the compound inhibits the reaction [Thioacetamide results in increased expression of TIMP2 mRNA] (PMID 15464241)
- the compound inhibits the reaction [Carbon Tetrachloride results in increased expression of TNF protein] (PMID 16943688)
- the compound inhibits the reaction [Dimethylnitrosamine results in increased expression of TNF mRNA] (PMID 16604421)
- the compound inhibits the reaction [Irinotecan results in increased expression of TNF mRNA] (PMID 16815871)
- the compound inhibits the reaction [Irinotecan results in increased expression of TNF protein] (PMID 16815871)
- the compound inhibits the reaction [Lipopolysaccharides results in increased expression of TNF protein] (PMID 19050852)
- the compound inhibits the reaction [Paraquat results in increased expression of TNF mRNA] (PMID 26221080)
- the compound inhibits the reaction [Paraquat results in increased expression of TNF protein] (PMID 26221080, 33015978)
- the compound inhibits the reaction [Thioacetamide results in increased expression of TNF mRNA] (PMID 15464241)
- the compound inhibits the reaction [Zymosan results in increased expression of TNF protein] (PMID 16597438)
- [Temozolomide co-treated with the compound] results in decreased expression of VEGFA protein (PMID 16327979)

Effects on cell and tissue processes:
- the compound inhibits the reaction [Carbon Tetrachloride results in increased membrane lipid catabolic process], in Liver (PMID 12923366)
- HDAC6 protein promotes the reaction [the compound inhibits the reaction [Paraquat results in increased positive regulation of apoptotic process]], in Lung, Alveolar Epithelial Cells, Cell Line (PMID 33015978)
- MIR141 promotes the reaction [the compound inhibits the reaction [Paraquat results in increased positive regulation of apoptotic process]], in Lung, Alveolar Epithelial Cells, Cell Line (PMID 33015978)
- the compound inhibits the reaction [Paraquat results in increased positive regulation of apoptotic process], in Lung, Alveolar Epithelial Cells, Cell Line (PMID 33015978)
- MIR141 promotes the reaction [the compound inhibits the reaction [Paraquat results in increased positive regulation of inflammatory response]], in Lung (PMID 33015978)
- the compound inhibits the reaction [Paraquat results in increased positive regulation of inflammatory response], in Lung (PMID 33015978)
- HDAC6 protein inhibits the reaction [the compound inhibits the reaction [Paraquat results in increased positive regulation of lipid catabolic process]], in Lung (PMID 33015978)
- MIR141 promotes the reaction [the compound inhibits the reaction [Paraquat results in increased positive regulation of lipid catabolic process]], in Lung (PMID 33015978)
- the compound inhibits the reaction [Paraquat results in increased positive regulation of lipid catabolic process], in Lung (PMID 33015978)
- HDAC6 protein inhibits the reaction [the compound inhibits the reaction [Paraquat results in increased positive regulation of reactive oxygen species biosynthetic process]], in Lung (PMID 33015978)
- MIR141 promotes the reaction [the compound inhibits the reaction [Paraquat results in increased positive regulation of reactive oxygen species biosynthetic process]], in Lung (PMID 33015978)
- the compound inhibits the reaction [Paraquat results in increased positive regulation of reactive oxygen species biosynthetic process], in Lung, Alveolar Epithelial Cells, Cell Line (PMID 33015978)

Compound: Thalidomide (MeSH D013792)
